2-phenylacetamide + H2O = 2-phenylacetate + NH4(+)
Rhea reaction RHEA:64820

Participants:
- 2-phenylacetamide: CHEBI:16562; formula C8H9NO, charge 0; SMILES NC(=O)Cc1ccccc1
- H2O [water]: CHEBI:15377; formula H2O, charge 0; SMILES O
- 2-phenylacetate [phenylacetate]: CHEBI:18401; formula C8H7O2, charge -1; SMILES O=C([O-])Cc1ccccc1
- NH4(+) [ammonium]: CHEBI:28938; formula H4N, charge 1; SMILES [NH4+]
Reaction SMILES (left to right): NC(=O)CC1=CC=CC=C1.[H]O[H]>>O=C([O-])CC1=CC=CC=C1.[H][N+]([H])([H])[H]
Status: approved, chemically balanced.
Gene Ontology function: GO:0004040 amidase activity
Cross-references: MetaCyc RXN-12492; KEGG R02540
Specific form of: a monocarboxylic acid amide + H2O = a monocarboxylate + NH4(+) (RHEA:12020)

Enzymes curated in Swiss-Prot (1 proteins, 1 organisms):
- Arabidopsis thaliana (Mouse-ear cress): AMI1, Amidase 1 (Q9FR37; physiological direction left-to-right; experimental; PMID:27135507)

Literature: PMID:27135507
